ALPHA_ACETYLGLUCOSAMINIDES (cpd22268) in ModelSEED biochemistry

formula C8H14NO6R, charge 0; SMILES *O[C@H]1O[C@H](CO)[C@@H](O)[C@H](O)[C@H]1NC(C)=O

Synonyms: a alpha-acetylglucosaminide; an N-acetyl-alpha-D-glucosaminide

MetaCyc ALPHA_ACETYLGLUCOSAMINIDES

Consumed in:
- H2O + ALPHA_ACETYLGLUCOSAMINIDES <=> N-acetyl-alpha-D-glucosamine + RH (rxn17968, EC 3.2.1.50)
- H2O + ALPHA_ACETYLGLUCOSAMINIDES <=> Alcohol + N-acetyl-alpha-D-glucosamine (rxn47483, EC 3.2.1.50)
- H2O + ALPHA_ACETYLGLUCOSAMINIDES <=> Alcohol + N-Acetyl-D-glucosamine (rxn60382)